Relations of Homo sapiens NTSR1 in Comparative Toxicogenomics Database, through Pathway Commons
This database curates links between chemicals and genes. Its gene-to-gene pairs are inferred by rule, often only because both genes are linked to the same chemical, so the cited papers may not show a direct effect.

NTSR1 is affected by 5-fluorouracil [PMID 15352031]; Aflatoxin B2 alpha [PMID 30157460]; Arsenic Trioxide [PMID 25258189]; BKM120 [PMID 36139627]; CGP 52608 [PMID 28238834]; Licochalcone B [PMID 33647349]; N-methyl-4-phenylpyridinium [PMID 24810058]; Nicotine [PMID 23825647]; S-(1,2-dichlorovinyl)-L-cysteine [PMID 35811015]; aflatoxin B1 [PMID 30157460]; benzo[a]pyrene [PMID 27901495, 30157460]; benzo[e]pyrene [PMID 30157460]; butanal [PMID 26079696]; cadmium atom [PMID 35301059, 37325564]; diazinon [PMID 22964155]; fonofos [PMID 22847954]; hexadecanoic acid [PMID 32347412]; isoflavones [PMID 16365062]; lipopolysaccharide [PMID 35811015]; methapyrilene [PMID 30157460]; neurotensin; parathion [PMID 22847954]; pinostrobin [PMID 37777166]; poly(ethylene glycol) [PMID 24888373]; silicon dioxide [PMID 25895662].
NTSR1 is affected by sotorasib [PMID 36139627]; terbufos [PMID 22847954]; trametinib [PMID 36139627]; tris(2-butoxyethyl) phosphate [PMID 29024780]; valproic acid [PMID 29154799].
NTSR1 is in a complex with RORA.